perillaldehyde
Mus musculus, Comparative Toxicogenomics Database, MeSH C033342

Effects on cell and tissue processes:
- perillaldehyde results in increased negative regulation of cell population proliferation, in Melanocytes, Cell Line, Tumor (PMID 9164984)
